Ortholog: MFS transporter, FHS family, solute carrier family 60 (Na+ dependent glucose transporter), member 2
KEGG ortholog K08175
Symbol: SLC60A2, MFSD4B, NAGLT1

[Functional classification]
KEGG Orthology (KO) > Brite Hierarchies > Protein families: signaling and cellular processes > Transporters
Transporters > Major facilitator superfamily (MFS) > Sugar transporters > Fucose:H+ symporter (FHS) family

[Genes in model organisms]
Homo sapiens (human): SLC60A2
Mus musculus (house mouse): Slc60a2b, Slc60a2a
Rattus norvegicus (rat): Slc60a2a, Mfsd4b2, Naglt1, Slc60a2b, Mfsd4b3
Danio rerio (zebrafish): slc60a2b

[Cross-references]
TC: 2.A.1.7

[References]
Horiba N et al. Cloning and characterization of a novel Na+-dependent glucose transporter (NaGLT1) in rat kidney. J Biol Chem 278:14669-76 (2003) PMID:12590146
